MNXR135098: (1->2)-(1->3)-alpha-D-mannan mannohydrolase

Reaction: D-mannose = H2O
Not balanced or not checked.
Compounds:
- D-mannose (MNXM1364107; chebi:4208), C6H12O6, charge 0, SMILES OC[C@H]1OC(O)[C@@H](O)[C@@H](O)[C@@H]1O
- H2O (WATER; mnx:WATER), H2O, charge 0, SMILES [H]O[H]
EC numbers: 3.2.1.113 (mannosyl-oligosaccharide 1,2-alpha-mannosidase); 3.2.1.114 (mannosyl-oligosaccharide 1,3-1,6-alpha-mannosidase); 3.2.1.137 (mannan exo-1,2-1,6-alpha-mannosidase); 3.2.1.163 (1,6-alpha-D-mannosidase); 3.2.1.77 (mannan 1,2-(1,3)-alpha-mannosidase)

The same reaction in each source database:
- ModelSEED rxn05973 ((1->2)-(1->3)-alpha-D-mannan mannohydrolase; (1->2)-(1->6)-alpha-D-mannan D-mannohydrolase; 1,2-1,3-alpha-D-Mannan mannohydrolase; 1,4-beta-D-Mannooligosaccharide mannohydrolase; 1,4-beta-Mannan mannanohydrolase; R05816; alpha 1,2-mannosyloligosaccharide alpha-D-mannohydrolase): H2O = D-Mannose
- ModelSEED rxn07005: 4 H2O = 4 D-Mannose
- ModelSEED rxn07006: 2 H2O = 2 D-Mannose
